HNF1B (HNF1 homeobox B)
Homo sapiens, OmniPath curated transcription factor targets

Targets, with the resources that list them (3):
- FOLR1 (folate receptor alpha): CollecTRI, DoRothEA, HTRI, HTRIdb; PMID 12566316
- FXYD2 (FXYD domain containing ion transport regulator 2): CollecTRI, DoRothEA, ExTRI, GEREDB, JASPAR, SIGNOR, TRRUST; PMID 19389850, 24204001
- UMOD (uromodulin): CollecTRI, DoRothEA, GEREDB, SIGNOR, TRRUST; PMID 18846391
